Riboflavin deficiency
KEGG disease H02544
Category: Endocrine and metabolic disease

Riboflavin deficiency is the common vitamin deficiency. Riboflavin is essential for cellular function, as it participates in a diversity of redox reactions central to human metabolism. Genetic variations in the riboflavin metabolism or transportation of riboflavin can cause multiple acyl-CoA dehydrogenation deficiency. The most common variations are located in the riboflavin transporter 2 (RFVT2) and 3 (RFVT3), that are highly expressed in brain and intestinal tissues, respectively. Deficiency of RFVT1, encoded by the SLC52A1 gene, highly expressed in the placenta, has also been reported.

Genes
- SLC52A1 (solute carrier family 52 member 1)

Subgroups
- Brown-Vialetto-Van Laere syndrome

Classification
- Human diseases in ICD-11 classification > 05 Endocrine, nutritional or metabolic diseases > Nutritional disorders > Undernutrition > 5B5B  Vitamin B2 deficiency

Cross-references
- ICD-11: 5B5B
- MeSH: D012257
- OMIM: 615026

References
- Mosegaard S et al. An intronic variation in SLC52A1 causes exon skipping and transient riboflavin-responsive multiple acyl-CoA dehydrogenation deficiency. Mol Genet Metab 122:182-188 (2017) doi:10.1016/j.ymgme.2017.10.014
- Mosegaard S et al. Riboflavin Deficiency-Implications for General Human Health and Inborn Errors of Metabolism. Int J Mol Sci 21:E3847 (2020) doi:10.3390/ijms21113847
